MNXR116589: reaction in the MetaNetX namespace

Reaction: K252b (MNXM11931) + a reduced two electron carrier (MNXM36) = Acceptor (MNXM8975) + 2-deoxy-5-keto-dihydrostreptosyl-K252c (MNXM9816)
Not balanced or not checked.
Compounds:
- K252b (MNXM11931; metacycM:CPD-11889), C26H19N3O5, charge 0, SMILES C[C@]12OC(C[C@@]1(O)C(=O)O)N1C3=CC=CC=C3C3=C4C(=O)NCC4=C4C5=C(C=CC=C5)N2C4=C31
- a reduced two electron carrier (MNXM36; metacycM:Donor-H2), H4*, charge 0, SMILES [H][*]([H])([H])[H]
- Acceptor (MNXM8975; keggC:C00028)
- 2-deoxy-5-keto-dihydrostreptosyl-K252c (MNXM9816; metacycM:CPD-11894), C26H21N3O5, charge 0, SMILES C[C@@H]1OC(N2C3=CC=CC=C3C3=C4C(=O)NCC4=C4C5=CC=CC=C5NC4=C32)C[C@@]1(O)C(=O)O

The same reaction in each source database:
- MetaCyc RXN-10927: 2-deoxy-5-keto-dihydrostreptosyl-K252c + an oxidized electron carrier => K252b + a reduced two electron carrier
- ModelSEED rxn41774: Acceptor + 2-deoxy-5-keto-dihydrostreptosyl-K252c = K-252b + Donor-H2
